Regulon: ccpA regulon
Species: Bacillus subtilis 168
Database: SubtiWiki
Description: transcriptional regulator (LacI family)
Regulator gene: transcriptional regulator of catabolite repression (Lacl family)
Function: carbon catabolite repression (CCR)
Locus: BSU_29740
References: PMID 12850135, 11251851, 10559165, 11160890, 17183215, 22383848, 22900538, 26483775

Activated targets (13):
Operon degS-degU
  - degS (BSU_35500), two-component sensor kinase
  - degU (BSU_35490), two-component response regulator
- ackA (BSU_29470), acetate kinase
- pta (BSU_37660), phosphotransacetylase
- opuE (BSU_06660), proline transporter
Operon ilvB-ilvH-ilvC-leuA-leuB-leuC-leuD
  - ilvB (BSU_28310), acetolactate synthase (large subunit)
  - ilvH (BSU_28300), acetolactate synthase (small subunit)
  - ilvC (BSU_28290), ketol-acid reductoisomerase (2-acetolactate, ketopantoate)
  - leuA (BSU_28280), 2-isopropylmalate synthase
  - leuB (BSU_28270), 3-isopropylmalate dehydrogenase
  - leuC (BSU_28260), 3-isopropylmalate dehydratase (large subunit)
  - leuD (BSU_28250), 3-isopropylmalate dehydratase (small subunit)
- serA (BSU_23070), phosphoglycerate dehydrogenase

Repressed targets (262):
Operon rapF-phrF
  - rapF (BSU_37460), response regulator aspartate phosphatase
  - phrF (BSU_37470), phosphatase (RapF) regulator
Operon pftA-pftB
  - pftA (BSU_28910), pyruvate transporter
  - pftB (BSU_28900), pyruvate transporter
Operon gntR-gntK-gntP-gntZ
  - gntR (BSU_40050), transcriptional repressor of the gluconate operon
  - gntK (BSU_40060), gluconokinase
  - gntP (BSU_40070), gluconate permease
  - gntZ (BSU_40080), 6-phosphogluconate dehydrogenase
Operon hutP-hutH-hutU-hutI-hutG-hutM
  - hutP (BSU_39340), transcriptional antiterminator
  - hutH (BSU_39350), histidase
  - hutU (BSU_39360), urocanase
  - hutI (BSU_39370), imidazolone-5-propionate hydrolase
  - hutG (BSU_39380), formiminoglutamate hydrolase
  - hutM (BSU_39390), histidine permease
Operon levD-levE-levF-levG-sacC
  - levD (BSU_27070), fructose-specific PTS, EIIA component
  - levE (BSU_27060), fructose-specific PTS, EII component
  - levF (BSU_27050), fructose-specific PTS, EIIC component
  - levG (BSU_27040), fructose-specific fructose-specific PTS, EIID component
  - sacC (BSU_27030), levanase
Operon acoA-acoB-acoC-acoL
  - acoA (BSU_08060), acetoin dehydrogenase E1 component (TPP-dependent alpha subunit)
  - acoB (BSU_08070), acetoin dehydrogenase E1 component (TPP-dependent beta subunit)
  - acoC (BSU_08080), acetoin dehydrogenase E2 component (dihydrolipoamide acetyltransferase)
  - acoL (BSU_08090), acetoin dehydrogenase E3 component (dihydrolipoamide dehydrogenase)
- pel (BSU_07560), pectate lyase C
Operon mleN-mleA
  - mleN (BSU_23560), malate-H+/Na+-lactate antiporter
  - mleA (BSU_23550), NAD+-dependent malate dehydrogenase
- ldt (BSU_14040), L,D-transpeptidase
Operon yesL-rhgK-rhgL
  - yesL (BSU_06940), unknown
  - rhgK (BSU_06950), two-component sensor kinase
  - rhgL (BSU_06960), two-component response regulator
- rocG (BSU_37790), glutamate dehydrogenase
- yhaR (BSU_09880), unknown
Operon rhaEW-rhaR-rhaB-rhaM-rhaA
  - rhaEW (BSU_31220), bifunctional-rhamnulose-phosphate aldolase/L-lactate dehydrogenase
  - rhaR (BSU_31210), transcriptional regulator (DeoR family)
  - rhaB (BSU_31200), rhamnulokinase
  - rhaM (BSU_31190), mutarotase
  - rhaA (BSU_31180), L-rhamnose isomerase
- bglS (BSU_39070), endo-beta-1,3-1,4 glucanase
Operon yesW-yesX-yesY-yesZ
  - yesW (BSU_07050), rhamnogalacturonan lyase, generates oligosaccharides
  - yesX (BSU_07060), rhamnogalacturonan lyase, degrades oligo- to disaccharides
  - yesY (BSU_07070), unknown
  - yesZ (BSU_07080), beta-galactosidase
- phrE (BSU_25840), phosphatase (RapE) regulator
Operon sucC-sucD-dprA-topA
  - sucC (BSU_16090), succinyl-CoA synthetase (beta subunit)
  - sucD (BSU_16100), succinyl-CoA synthetase (alpha subunit)
  - dprA (BSU_16110), recombination mediator protein
  - topA (BSU_16120), DNA topoisomerase I
Operon icd-mdh
  - icd (BSU_29130), isocitrate dehydrogenase
  - mdh (BSU_29120), malate dehydrogenase
Operon nagA-nagB-nagR
  - nagA (BSU_35010), N-acetylglucosamine-6-phosphate deacetylase
  - nagB (BSU_35020), glucosamine-6-phosphate deaminase
  - nagR (BSU_35030), transcriptional regulator (GntR family)
- ccpC (BSU_14140), transcriptional repressor (LysR family)
- ylbP (BSU_15100), putative N-acetyltransferase
- cimH (BSU_38770), transporter for citrate (proton symport)
Operon pchR-yvmA
  - pchR (BSU_35080), transcription factor (MarR family)
  - yvmA (BSU_35090), pulcherriminic acid exporter
- sspH (BSU_08110), small acid-soluble spore protein (minor)
Operon glpT-glpQ
  - glpT (BSU_02140), glycerol-3-phosphate permease
  - glpQ (BSU_02130), glycerolphosphate diester phosphodiesterase
Operon rsbR-rsbS-rsbT-rsbU-rsbV-rsbW-sigB-rsbX
  - rsbR (BSU_04670), activator of RsbT kinase activity, stressosome sensor protein
  - rsbS (BSU_04680), scaffold protein of the stressosome, anti-RsbT
  - rsbT (BSU_04690), PP2C activator, protein serine kinase
  - rsbU (BSU_04700), protein serine phosphatase, environmental PP2C
  - rsbV (BSU_04710), anti-anti-SigB
  - rsbW (BSU_04720), anti-sigma factor, protein serine kinase
  - sigB (BSU_04730), RNA polymerase sigma factor SigB
  - rsbX (BSU_04740), protein serine phosphatase, feedback PP2C
Operon kdgR-kdgK-kdgA-kdgT
  - kdgR (BSU_22120), transcriptional repressor of the pectin utilization operon (LacI family)
  - kdgK (BSU_22110), 2-dehydro-3-deoxygluconokinase
  - kdgA (BSU_22100), 2-dehydro-3-deoxy-phosphogluconate aldolase
  - kdgT (BSU_22090), 2-keto-3-deoxygluconate permease
Operon yjmC-yjmD-uxuA-yjmF-exuT-exuR-uxaB-uxaA
  - yjmC (BSU_12320), unknown
  - yjmD (BSU_12330), galactitol-1-phosphate dehydrogenase
  - uxuA (BSU_12340), D-mannonate hydrolyase
  - yjmF (BSU_12350), unknown
  - exuT (BSU_12360), hexuronate transporter
  - exuR (BSU_12370), transcriptional repressor (LacI family)
  - uxaB (BSU_12380), tagaturonate reductase
  - uxaA (BSU_12390), altronate hydrolase
Operon gmuB-gmuA-gmuC-gmuD-gmuR-gmuE-gmuF-gmuG
  - gmuB (BSU_05810), glucomannan-specific lichenan-specific PTS, EIIB component
  - gmuA (BSU_05820), glucomannan-specific lichenan-specific PTS, EIIA component
  - gmuC (BSU_05830), glucomannan-specific lichenan-specific PTS, EIIC component
  - gmuD (BSU_05840), phospho-beta-mannosidase
  - gmuR (BSU_05850), transcriptional repressor (GntR family)
  - gmuE (BSU_05860), mannose kinase
  - gmuF (BSU_05870), mannose-6-P-isomerase
  - gmuG (BSU_05880), beta-1,4-mannanase
Operon mmgA-mmgB-mmgC-mmgD-mmgE-mmgF
  - mmgA (BSU_24170), degradative acetoacetyl-CoA thiolase
  - mmgB (BSU_24160), 3-hydroxyacyl-CoA dehydrogenase (acetoacetyl-CoA)
  - mmgC (BSU_24150), acyl-CoA dehydrogenase
  - mmgD (BSU_24140), 2-methylcitrate synthase
  - mmgE (BSU_24130), 2-methylcitrate dehydratase
  - mmgF (BSU_24120), methylisocitrate lyase
- glpD (BSU_09300), glycerol-3-phosphate dehydrogenase (menaquinone 7)
Operon acsA-ytzK
  - acsA (BSU_29680), acetyl-CoA synthetase)
  - ytzK (BSU_29679), unknown
- araE (BSU_33960), L-arabinose permease
Operon qcrA-qcrB-qcrC
  - qcrA (BSU_22560), menaquinol:cytochrome c oxidoreductase (iron-sulfur subunit)
  - qcrB (BSU_22550), menaquinol:cytochrome c oxidoreductase (cytochrome b subunit)
  - qcrC (BSU_22540), menaquinol:cytochrome c oxidoreductase (cytochrome b/c subunit)
Operon rapC-phrC
  - rapC (BSU_03770), response regulator aspartate phosphatase
  - phrC (BSU_03780), phosphatase (RapC) regulator / competence and sporulation stimulating factor (CSF)
Operon citB-yneN
  - citB (BSU_18000), aconitase, trigger enzyme
  - yneN (BSU_18010), unknown
- aimP (BSU_20850), arbitrium peptide
- cccA (BSU_25190), cytochrome c550
- cwlS (BSU_19410), D,L-endopeptidase, peptidoglycan hydrolase
- yvnA (BSU_35050), unknown
- rosA (new_1056384_1056537), sRNA
Operon yqxI-yqxJ
  - yqxI (BSU_25890), unknown
  - yqxJ (BSU_25880), unknown
- yozM (BSU_18960), unknown
- abn2 (BSU_39330), endo-1,5-alpha-L-arabinosidase
Operon ctaB-ctaC-ctaD-ctaE-ctaF-ctaG
  - ctaB (BSU_14880), heme O synthase (major enzyme)
  - ctaC (BSU_14890), cytochrome-c oxidase (subunit II)
  - ctaD (BSU_14900), cytochrome-c oxidase (subunit I)
  - ctaE (BSU_14910), cytochrome-c oxidase (subunit III)
  - ctaF (BSU_14920), cytochrome-c oxidase (subunit IV)
  - ctaG (BSU_14930), unknown
Operon fadN-fadA-fadE
  - fadN (BSU_32840), 3-hydroxyacyl-CoA dehydrogenase (acetoacetyl-CoA)
  - fadA (BSU_32830), acetyl-CoA C-acyltransferase
  - fadE (BSU_32820), acyl-CoA dehydrogenase
- lcfB (BSU_10270), long-chain fatty-acid-CoA ligase
Operon resA-resB-resC-resD-resE
  - resA (BSU_23150), extracytoplasmic thioredoxin
  - resB (BSU_23140), part of the ResB-ResC haem translocase
  - resC (BSU_23130), part of the ResB-ResC haem translocase
  - resD (BSU_23120), two-component response regulator (OmpR family)
  - resE (BSU_23110), two-component sensor kinase
- mtlR (BSU_04160), transcriptional activator, PRD-type
Operon araA-araB-araD-araL-araM-araN-araP-araQ-abfA
  - araA (BSU_28800), L-arabinose isomerase
  - araB (BSU_28790), L-ribulokinase
  - araD (BSU_28780), L-ribulose-phosphate 4-epimerase
  - araL (BSU_28770), sugar phosphate phosphatase
  - araM (BSU_28760), glycerol-1-phosphate dehydrogenase
  - araN (BSU_28750), α-1,5-arabinooligosaccharide ABC transporter (sugar-binding protein)
  - araP (BSU_28740), -1,5-arabinooligosaccharide ABC transporter (integral membrane protein)
  - araQ (BSU_28730), -1,5-arabinooligosaccharide ABC transporter (integral membrane protein)
  - abfA (BSU_28720), alpha-L-arabinofuranosidase
Operon galK-galT
  - galK (BSU_38200), galactokinase
  - galT (BSU_38190), galactose-1-phosphate uridylyltransferase
- manR (BSU_12000), transcriptional activator, PRD-type
Operon cydA-cydB-cydC-cydD
  - cydA (BSU_38760), cytochrome bd ubiquinol oxidase (subunit I), high affinity terminal oxidase
  - cydB (BSU_38750), cytochrome bd ubiquinol oxidase (subunit II), high affinity terminal oxidase
  - cydC (BSU_38740), ABC transporter  (membrane protein)
  - cydD (BSU_38730), ABC transporter  (ATP-binding protein)
- yobO (BSU_19030), unknown
Operon yxkF-msmX
  - yxkF (BSU_38820), unknown
  - msmX (BSU_38810), multiple sugar ABC transporter (ATP-binding protein)
Operon odhA-odhB
  - odhA (BSU_19370), 2-oxoglutarate dehydrogenase (E1 subunit)
  - odhB (BSU_19360), 2-oxoglutarate dehydrogenase complex
Operon bglP-bglH-yxiE
  - bglP (BSU_39270), beta-glucoside permease of the phosphotransferase system
  - bglH (BSU_39260), phospho-beta-glucosidase
  - yxiE (BSU_39250), unknown
Operon phoP-phoR
  - phoP (BSU_29110), two-component response regulator (OmpR family)
  - phoR (BSU_29100), two-component sensor kinase
Operon csbX-bofC
  - csbX (BSU_27760), putative 2-oxoglutarate permease
  - bofC (BSU_27750), forespore regulator of the sigma-K checkpoint
- sigL (BSU_34200), RNA polymerase sigma-54 factor (sigma-L)
Operon sacP-sacA-ywdA
  - sacP (BSU_38050), sucrose-specific PTS permease, EIIBC component
  - sacA (BSU_38040), phosphosucrase
  - ywdA (BSU_38030), unknown
Operon rbsR-rbsK-rbsD-rbsA-rbsC-rbsB
  - rbsR (BSU_35910), transcriptional repressor (LacI family)
  - rbsK (BSU_35920), ribokinase
  - rbsD (BSU_35930), ribose ABC transporter (membrane protein)
  - rbsA (BSU_35940), ribose ABC transporter (ATP-binding protein)
  - rbsC (BSU_35950), ribose ABC transporter (permease)
  - rbsB (BSU_35960), ribose ABC transporter (binding protein)
Operon hbuT-scoA-scoB-yxjF
  - hbuT (BSU_39000), transporter for 3-hydroxybutyrate
  - scoA (BSU_38990), succinyl CoA:3-oxoacid CoA-transferase (subunit A)
  - scoB (BSU_38980), succinyl CoA:3-oxoacid CoA-transferase (subunit B)
  - yxjF (BSU_38970), 3-hydroxybutyrate dehydrogenase
Operon treP-treA-treR
  - treP (BSU_07800), trehalose-specific PTS permease, EIIBC component
  - treA (BSU_07810), phospho-alpha-glucosidase
  - treR (BSU_07820), transcription repressor (GntR family)
- refZ (BSU_29630), regulator of [a protein]
Operon rhiL-rhiF-rhiG-rhiN-rhgR-yesT-yesU-yesV-yesW-yesX-yesY-yesZ
  - rhiL (BSU_06970), rhamnose oligosaccharide ABC transporter
  - rhiF (BSU_06980), rhamnose oligosaccharide ABC transporter
  - rhiG (BSU_06990), rhamnose oligosaccharide ABC transporter
  - rhiN (BSU_07000), galacturonyl hydrolase, catalyses intracellular degradation of disaccharides generated by YesX
  - rhgR (BSU_07010), transcriptional activator of the rhamnogalacturonan operon
  - yesT (BSU_07020), rhamnogalacturonan esterase
  - yesU (BSU_07030), unknown
  - yesV (BSU_07040), unknown
Operon uxaC-yjmB-yjmC-yjmD-uxuA-yjmF-exuT-exuR-uxaB-uxaA
  - uxaC (BSU_12300), glucuronate isomerase (D-glucuronate, D-galacturonate)
  - yjmB (BSU_12310), unknown
Operon melR-melE-melD-melC-melA
  - melR (BSU_30260), transcriptional regulator (LacI family)
  - melE (BSU_30270), ABC transporter (binding protein)
  - melD (BSU_30280), ABC transporter (permease)
  - melC (BSU_30290), sugar ABC transporter
  - melA (BSU_30300), alpha-galactosidase
Operon acsA-ytzK-tyrS
  - tyrS (BSU_29670), tyrosyl-tRNA synthetase (major)
- abnA (BSU_28810), endo-1,5-alpha-L-arabinosidase
Operon rapA-phrA
  - rapA (BSU_12430), response regulator aspartate phosphatase
  - phrA (BSU_12440), phosphatase (RapA) inhibitor
Operon rapG-phrG
  - rapG (BSU_40300), response regulator aspartate phosphatase
  - phrG (BSU_40310), phosphatase (RapG) regulator
- yfkN (BSU_07840), cell wall-anchored 3'5' cyclic dinucleotide 3′ phosphodiesterase, degrades c-di-AMP
Operon glpF-glpK
  - glpF (BSU_09280), glycerol facilitator
  - glpK (BSU_09290), glycerol kinase
Operon kduI-kduD
  - kduI (BSU_22130), 5-keto-4-deoxyuronate isomerase
  - kduD (BSU_22140), 2-dehydro-3-deoxy-D-gluconate 5-dehydrogenase
- dctP (BSU_04470), C4-dicarboxylate transport protein
- abf2 (BSU_28510), alpha-L-arabinofuranosidase
Operon iolA-iolB-iolC-iolD-iolE-iolF-iolG-iolH-iolI-iolJ
  - iolA (BSU_39760), methylmalonate-semialdehyde dehydrogenase (acylating)
  - iolB (BSU_39750), formation of 2-deoxy-5-keto-gluconic acid (4th reaction)
  - iolC (BSU_39740), formation of 2-deoxy-5-keto-gluconic acid-6-phosphate (5th reaction)
  - iolD (BSU_39730), 3D-(3,5/4)-trihydroxycyclohexane-1,2-dione hydrolase
  - iolE (BSU_39720), 2-keto-myo-inositol dehydratase, dehydration of 2-keto-myo-inositol (2nd reaction)
  - iolF (BSU_39710), D-chiro-inositol transport protein
  - iolG (BSU_39700), inositol 2-dehydrogenase
  - iolH (BSU_39690), unknown
  - iolI (BSU_39680), inosose isomerase, converts 2KMI to 1-keto-D-chiro-inositol
  - iolJ (BSU_39670), 2-deoxy-5-keto-gluconic acid-6-phosphate aldolase, formation of dihydroxyacetone phosphate and malonic semialdehyde (6th reaction)
Operon acuA-acuB-acuC
  - acuA (BSU_29690), Gcn5-related N-acetyltransferase
  - acuB (BSU_29700), unknown
  - acuC (BSU_29710), AcsA deacetylase
- wprA (BSU_10770), secreted quality control protease
Operon ganS-ganP-ganQ-ganA-ganB
  - ganS (BSU_34160), galactotriose ABC transporter, binding protein
  - ganP (BSU_34150), galactotriose ABC transporter (permease)
  - ganQ (BSU_34140), galactotriose ABC transporter (permease)
  - ganA (BSU_34130), beta-galactosidase
  - ganB (BSU_34120), endo-1,4-beta-galactosidase
Operon xynP-xynB
  - xynP (BSU_17570), beta-xyloside permease
  - xynB (BSU_17580), xylan beta-1,4-xylosidase
Operon xylA-xylB
  - xylA (BSU_17600), xylose isomerase
  - xylB (BSU_17610), xylulokinase
- amyE (BSU_03040), alpha-amylase
Operon ykuJ-ykuK-abbA-darB-ccpC
  - ykuJ (BSU_14100), unknown
  - ykuK (BSU_14110), unknown, distantly related to RNase H
  - abbA (BSU_14120), anti-repressor
  - darB (BSU_14130), c-di-AMP binding protein
Operon lcfA-fadR-fadB-etfB-etfA
  - lcfA (BSU_28560), long chain acyl-CoA synthetase
  - fadR (BSU_28550), transcriptional repressor
  - fadB (BSU_28540), 3-hydroxyacyl-CoA dehydratase
  - etfB (BSU_28530), electron transfer flavoprotein (beta subunit)
  - etfA (BSU_28520), electron transfer flavoprotein (alpha subunit)
Operon licB-licC-licA-licH
  - licB (BSU_38590), lichenan-specific PTS, EIIB component
  - licC (BSU_38580), lichenan-specific lichenan-specific PTS, EIIC component
  - licA (BSU_38570), lichenan-specific PTS, EIIA component
  - licH (BSU_38560), 6-phospho-beta-glucosidase
Operon cstA-ysfE
  - cstA (BSU_28710), putative pyruvate transporter, carbon starvation-induced protein
  - ysfE (BSU_28700), unknown
- ypiF (BSU_22570), unknown
Operon citZ-icd-mdh
  - citZ (BSU_29140), citrate synthase II
Operon citM-yflN
  - citM (BSU_07610), Mg2+-citrate transporter
  - yflN (BSU_07620), unknown
Operon drm-pupG
  - drm (BSU_23500), phosphopentomutase
  - pupG (BSU_23490), purine nucleoside phosphorylase
Operon malA-glvR-malP
  - malA (BSU_08180), 6-phospho-alpha-glucosidase
  - glvR (BSU_08190), transcriptional activator
  - malP (BSU_08200), maltose-specific PTS, EIICB
Operon acoR-sspH
  - acoR (BSU_08100), transcriptional activator (for SigL-dependent promoter)
Operon dra-nupC-pdp
  - dra (BSU_39420), deoxyribose-phosphate aldolase
  - nupC (BSU_39410), pyrimidine nucleoside transport protein
  - pdp (BSU_39400), pyrimidine nucleoside phosphorylase
- nahA (BSU_34780), RNA pyrophosphohydrolase
- whiA (BSU_34750), SW.1.1.8 protein
- glmR (BSU_34760), activator of [a protein] activity
- crh (BSU_34740), carbon-flux regulating HPr
- yvcN (BSU_34730), unknown
- yvcJ (BSU_34770), GTPase

Targets with no stated sign (1):
- yslB (BSU_28460), unknown: unknown
